KLK6 (kallikrein-related peptidase 6)
Signalling relations curated in SPIKE. Organism: Homo sapiens.

- Member of: Kallikreins (family)
- Interacts with: CSN1S1 [PMID 12878203]; ATP6V0A4 [PMID 12878203]